AMY2A (Homo sapiens): relations recorded in Recon X
Pathway Commons derived these pairs by rule from the database's reactions. Any PMIDs belong to those reactions, and may not test the pair.

AMY2A catalyses a step that follows the step catalysed by AMY1A [PMID 385176, 890964, 8528071]; AMY1B [PMID 385176, 890964, 8528071]; AMY1C [PMID 385176, 890964, 8528071]; AMY2B [PMID 385176, 890964, 8528071]; FASN [PMID 385176, 890964, 3109378, 8528071]; LCT [PMID 385176, 890964, 5774109, 8528071]; LYZL1 [PMID 385176, 890964, 8528071]; MGAM [PMID 385176, 890964, 1560017, 3143729, 8528071]; SI [PMID 385176, 890964, 1560017, 3143729, 8528071]; SLC2A1 [PMID 385176, 890964, 1701966, 2182619, 2656669, 3103217 and 26 more]; SLC2A10 [PMID 385176, 890964, 1701966, 2182619, 2656669, 3103217 and 26 more]; SLC2A11 [PMID 385176, 890964, 1701966, 2182619, 2656669, 3103217 and 26 more]; SLC2A12 [PMID 385176, 890964, 1701966, 2182619, 2656669, 3103217 and 26 more]; SLC2A14 [PMID 385176, 890964, 1701966, 2182619, 2656669, 3103217 and 26 more]; SLC2A2 [PMID 385176, 890964, 1701966, 2182619, 2656669, 3103217 and 26 more]; SLC2A3 [PMID 385176, 890964, 1701966, 2182619, 2656669, 3103217 and 26 more]; SLC2A4 [PMID 385176, 890964, 1701966, 2182619, 2656669, 3103217 and 26 more]; SLC2A6 [PMID 385176, 890964, 1701966, 2182619, 2656669, 3103217 and 26 more]; SLC2A7 [PMID 385176, 890964, 1701966, 2182619, 2656669, 3103217 and 26 more]; SLC2A8 [PMID 385176, 890964, 1701966, 2182619, 2656669, 3103217 and 26 more]; SLC2A9 [PMID 385176, 890964, 1701966, 2182619, 2656669, 3103217 and 26 more]; SLC3A1 [PMID 385176, 890964, 8528071]; SLC3A2 [PMID 385176, 890964, 8528071]; SLC5A1 [PMID 385176, 890964, 2490366, 8063771, 8528071, 11024018 and 2 more]; SLC5A10 [PMID 385176, 890964, 1372904, 1415574, 7537337, 7789985 and 6 more].
AMY2A catalyses a step that follows the step catalysed by SLC5A12 [PMID 385176, 890964, 1372904, 1415574, 7537337, 7789985 and 6 more]; SLC5A2 [PMID 385176, 890964, 1372904, 1415574, 7537337, 7789985 and 6 more]; SLC5A3 [PMID 385176, 890964, 1372904, 1415574, 7537337, 7789985 and 6 more]; SLC5A9 [PMID 385176, 890964, 1372904, 1415574, 7537337, 7789985 and 6 more]; SLC7A9 [PMID 385176, 890964, 8528071]; TREH [PMID 385176, 890964, 8528071, 9427547, 12065209].
AMY2A catalyses a step that precedes the step catalysed by AMY1A [PMID 385176, 890964, 8528071]; AMY1B [PMID 385176, 890964, 8528071]; AMY1C [PMID 385176, 890964, 8528071]; AMY2B [PMID 385176, 890964, 8528071]; FASN [PMID 385176, 890964, 3109378, 8528071]; LYZL1 [PMID 385176, 890964, 8528071]; MGAM [PMID 385176, 890964, 2452973, 3143729, 3897250, 8368500 and 4 more]; SI [PMID 807575, 1256470, 2452973, 3897250, 5849827, 8368500 and 11 more]; SLC2A1 [PMID 385176, 890964, 1701966, 2182619, 2656669, 3103217 and 26 more]; SLC2A10 [PMID 385176, 890964, 1701966, 2182619, 2656669, 3103217 and 26 more]; SLC2A11 [PMID 385176, 890964, 1701966, 2182619, 2656669, 3103217 and 26 more]; SLC2A12 [PMID 385176, 890964, 1701966, 2182619, 2656669, 3103217 and 26 more]; SLC2A14 [PMID 385176, 890964, 1701966, 2182619, 2656669, 3103217 and 26 more]; SLC2A2 [PMID 385176, 890964, 1701966, 2182619, 2656669, 3103217 and 26 more]; SLC2A3 [PMID 385176, 890964, 1701966, 2182619, 2656669, 3103217 and 26 more]; SLC2A4 [PMID 385176, 890964, 1701966, 2182619, 2656669, 3103217 and 26 more]; SLC2A6 [PMID 385176, 890964, 1701966, 2182619, 2656669, 3103217 and 26 more]; SLC2A7 [PMID 385176, 890964, 1701966, 2182619, 2656669, 3103217 and 26 more]; SLC2A8 [PMID 385176, 890964, 1701966, 2182619, 2656669, 3103217 and 26 more]; SLC2A9 [PMID 385176, 890964, 1701966, 2182619, 2656669, 3103217 and 26 more]; SLC5A1 [PMID 385176, 890964, 2490366, 8063771, 8528071, 11024018 and 4 more]; SLC5A10 [PMID 385176, 890964, 1372904, 1415574, 7537337, 7789985 and 6 more]; SLC5A12 [PMID 385176, 890964, 1372904, 1415574, 7537337, 7789985 and 6 more]; SLC5A2 [PMID 385176, 890964, 1372904, 1415574, 7537337, 7789985 and 6 more]; SLC5A3 [PMID 385176, 890964, 1372904, 1415574, 7537337, 7789985 and 6 more].
AMY2A catalyses a step that precedes the step catalysed by SLC5A9 [PMID 385176, 890964, 1372904, 1415574, 7537337, 7789985 and 6 more].
AMY2A controls consumption of D-glucopyranose [PMID 385176, 890964, 8528071]; Maltohexaose [PMID 385176, 890964, 8528071]; Maltononaose [PMID 890964, 8528071]; Maltotetraose [PMID 385176, 890964, 8528071]; alpha-maltotriose [PMID 385176, 890964, 8528071]; maltoheptaose [PMID 385176, 890964, 8528071]; maltopentaose [PMID 385176, 890964, 8528071].
AMY2A controls production of D-glucopyranose [PMID 385176, 890964, 8528071]; Maltohexaose [PMID 385176, 890964, 8528071]; Maltononaose [PMID 890964, 8528071]; Maltotetraose [PMID 385176, 890964, 8528071]; alpha-maltotriose [PMID 385176, 890964, 2452973, 8368500, 8528071, 10769135 and 1 more]; maltoheptaose [PMID 385176, 890964, 8528071]; maltopentaose [PMID 385176, 890964, 8528071].